Propiomazine H1-Antihistamine Action
Source: PathBank, through Pathway Commons. Organism: Homo sapiens.
These relations were computed from reaction records, so a cited paper may support only one of the underlying steps.

Network:
histamine affects HRH1 [PMID 2419744, 11238657, 12147327, 16354729, 18360087, 23333628].
1-phosphatidyl-1D-myo-inositol 4,5-bisphosphate is consumed under control of PLCB1 [PMID 11672421, 11752597, 15219998, 15343367, 17376402].
1-phosphatidyl-1D-myo-inositol 4,5-bisphosphate is used to produce 1D-myo-inositol 1,4,5-trisphosphate [PMID 7486687, 10579907, 11399424, 11672421, 11752597, 13678960 and 5 more]; 1,2-diacyl-sn-glycerol.
PLCB1 controls production of 1D-myo-inositol 1,4,5-trisphosphate [PMID 1319997, 1328213, 1708307, 2558572, 3144974, 7683662 and 35 more]; 1,2-diacyl-sn-glycerol [PMID 1333955, 1374290, 1376928, 1599430, 1644792, 1705565 and 20 more].
ITPR1 controls transport of the chemical calcium(2+) [PMID 1693919, 11413485, 12471263, 15545263, 16920709, 17429043 and 5 more].
Found in complexes with one another: GNAQ, GNB1, GNG2, HRH1 [PMID 7972043, 9238069, 10518015, 15004227, 15782186, 16099817 and 3 more].
GNAQ interacts with PLCB1 [PMID 11753430, 12193606, 16754659].
NFKB1 interacts with PRKCB.

Genes (8): GNAQ, GNB1, GNG2, HRH1, ITPR1, NFKB1, PLCB1, PRKCB
Small molecules (5): 1,2-diacyl-sn-glycerol; 1-phosphatidyl-1D-myo-inositol 4,5-bisphosphate; 1D-myo-inositol 1,4,5-trisphosphate; calcium(2+); histamine